Curated chemical-gene interactions, Comparative Toxicogenomics Database
Organism: Mus musculus

Effects on cell and tissue processes:
- 1,2-bis(2-aminophenoxy)ethane N,N,N',N'-tetraacetic acid acetoxymethyl ester inhibits the reaction [the compound affects chemical synaptic transmission], in Peripheral Nervous System (PMID 16288931)
- the compound affects chemical synaptic transmission, in Peripheral Nervous System (PMID 16288931)
- Oligomycins inhibits the reaction [the compound affects chemical synaptic transmission], in Peripheral Nervous System (PMID 16288931)

Compound: Mefloquine (MeSH D015767)
